2,6-dihydroxypseudooxynicotine hydrolase
EC 3.7.1.19
Class: Hydrolases > Acting on carbon-carbon bonds > In ketonic substances
Systematic name: 1-(2,6-dihydroxypyridin-3-yl)-4-(methylamino)butan-1-one hydrolase

Reaction:
- 1-(2,6-dihydroxypyridin-3-yl)-4-(methylamino)butan-1-one + H2O = 2,6-dihydroxypyridine + 4-methylaminobutanoate

Reactions in KEGG:
- 2,6-Dihydroxypseudooxynicotine + H2O <=> 2,6-Dihydroxypyridine + 4-Methylaminobutyrate (R07515)

Substrates:
- 1-(2,6-dihydroxypyridin-3-yl)-4-(methylamino)butan-1-one; H2O

Products:
- 2,6-dihydroxypyridine; 4-methylaminobutanoate

Pathways:
- Nicotinate and nicotinamide metabolism (map00760)
- Metabolic pathways (map01100)
- Microbial metabolism in diverse environments (map01120)

Comment:
- The enzyme, characterized from the soil bacterium Arthrobacter nicotinovorans, participates in nicotine degradation.

Orthologs:
- 2,6-dihydroxypseudooxynicotine hydrolase (dhponh, K19188)

History:
- EC 3.7.1.19 created 2012

References:
- Gherna RL et al. The bacterial oxidation of nicotine. VI. The metabolism of 2,6-dihydroxypseudooxynicotine. J Biol Chem 240:3669-74 (1965) PMID:5835946
- Sachelaru P et al. An alpha/beta-fold C--C bond hydrolase is involved in a central step of nicotine catabolism by Arthrobacter nicotinovorans. J Bacteriol 187:8516-9 (2005) PMID:16321959
